mannosylglycerate biosynthesis I (MetaCyc pathway; reactions matched in BKMS-react)

- mannosyl-3-phosphoglycerate synthase (EC 2.4.1.217): GDP-mannose + 3-phospho-D-glycerate = GDP + 2-(alpha-D-mannosyl)-3-phosphoglycerate
   note: natural substrates
   ids: KEGG R05768; MetaCyc 2.4.1.217-RXN; SABIO-RK 5361; BRENDA BR36938
- mannosyl-3-phosphoglycerate phosphatase (EC 3.1.3.70) [Escherichia coli K-12 yedP]; glucosyl-3-phosphoglycerate phosphatase (EC 3.1.3.85): 2-O-(alpha-D-mannosyl)-3-phosphoglycerate + H2O = 2-O-(alpha-D-mannosyl)-D-glycerate + phosphate
   note: natural substrates
   ids: KEGG R05790; MetaCyc 3.1.3.70-RXN; SABIO-RK 5381; BRENDA BR36950
Gene names in square brackets are Swiss-Prot proteins with that EC number.